L-arginine biosynthesis in Nitratidesulfovibrio vulgaris (strain DSM 19637 / Miyazaki F) (Desulfovibrio vulgaris)

Class: Amino-acid biosynthesis

Sub-pathway: carbamoyl phosphate from bicarbonate
Step 1 of 1: Carbamoyl phosphate synthase small chain, gene carA (DvMF_2370), UniProt Q8KZA0, EC 6.3.5.5
  hydrogencarbonate + L-glutamine + 2 ATP + H2O = carbamoyl phosphate + L-glutamate + 2 ADP + phosphate + 2 H(+) [RHEA:18633]
  L-glutamine + H2O = L-glutamate + NH4(+) [RHEA:15889]
  Evidence for the pathway: by sequence model

Sub-pathway: L-arginine from L-ornithine and carbamoyl phosphate
Step 2 of 3: Argininosuccinate synthase, gene argG (DvMF_0047), UniProt B8DN64, EC 6.3.4.5
  L-citrulline + L-aspartate + ATP = 2-(N(omega)-L-arginino)succinate + AMP + diphosphate + H(+) [RHEA:10932]
  Location: Cytoplasm
  Evidence for the pathway: by sequence model
Step 3 of 3: Argininosuccinate lyase, gene argH (DvMF_0048), UniProt B8DN65, EC 4.3.2.1
  2-(N(omega)-L-arginino)succinate = fumarate + L-arginine [RHEA:24020]
  Location: Cytoplasm
  Evidence for the pathway: by sequence model
